XMP biosynthesis via salvage pathway in Macrococcoides caseolyticum (strain JCSC5402) (Macrococcus caseolyticus)

Class: Purine metabolism

Sub-pathway: XMP from xanthine
Step 1 of 1: Xanthine phosphoribosyltransferase, gene xpt (MCCL_1944), UniProt B9E8Y3, EC 2.4.2.22
  XMP + diphosphate = xanthine + 5-phospho-alpha-D-ribose 1-diphosphate [RHEA:10800]
  Location: Cytoplasm
  Function: Converts the preformed base xanthine, a product of nucleic acid breakdown, to xanthosine 5'-monophosphate (XMP), so it can be reused for RNA or DNA synthesis.
  Evidence for the pathway: by sequence model
